Pathway figure: Hippo pathway plays vital role in mammalian immune system
Paper: The Hippo Pathway and Viral Infections. Zhilong Wang, et al. Front Microbiol. 2019;10:3033. PMC6990114, F3
Possible Homo sapiens genes, matched automatically to the figure's text: CGAS, RAB13, DOCK8, TBK1, RAC1, FOXO1, FOXO3, IRF3, FOXP3

Caption: Hippo pathway plays vital role in mammalian immune system. The Hippo core component MST1/2 and YAP can inhibit innate immunity caused by viral infection through the RIG-I/cGAS-TBK1/IKKε-IRF3 axis. IKKε promotes the degradation of YAP to activate cellular antiviral responses. Hippo pathway is also involved in adaptive immunity. MST1/2 enhances T cell migration by activating LFA-1 though DENND1C-RAB13 and VASP signaling, or via MST1-MOB1-Dock8-Rac1 axis. MST1/2 promotes regulatory T cell (Treg) differentiation by modulating the Foxp3 expression. YAP promotes the expression of Foxp3, whereas TAZ inhibits its function. Moreover, MST1/2 and/or NDR1/2 may inhibit the development of T cells.
